Possible Homo sapiens genes, matched automatically to the figure's text: AKT2, AKT1, AKT3, MAP2K2, ELK1, TSC1, RICTOR, RHEB, SOS2, SHC4, SHC3, MAP2K1, NRAS, MAPK3, RAPGEF5, SHC2, MTOR, KRAS, SART3, PDK1, RAF1, TSC2, SOS1, ARAF, BRAF, EPHA2, HRAS, SHC1, PTEN, MAPK1, RAC1, GRB2, RPTOR

Caption: EphA2 signaling in normal epithelial cells and tumor cells. A. Under normal conditions, EphA2 and ephrin-A are properly expressed and engaged with each other. The signaling downstream from EphA2 activation by ligand engagement counteracts growth factor signaling by inhibiting activation of Ras/ERK and PI3K/Akt, which contributes to the maintenance of epithelial homeostasis. B. In EphA2-null epithelial cells, the negative regulator of growth factor signaling is disrupted, which renders epithelial cells more susceptible to carcinogen insults leading to tumor development. C. With tumor progression, EphA2 can be highly upregulated whereas ephrin-A is not or downregulated, which resulting in excess of unligated EphA2. Unligated EphA2 can serve as a substrate of Akt becoming an integral component of growth factor pathway to promote tumor cell migration and invasion. At the same time, unligated EphA2 is incapable of suppressing Ras/ERK pathway.
Paper: EphA Receptor Signaling – Complexity and Emerging Themes. Hui Miao, et al. Semin Cell Dev Biol. ;23(1):16-25. PMC3374974
Pathway figure: EphA Receptor Signaling – Complexity and Emerging Themes
